Class: voltage-gated ion channel

Ligands:
Approved drug: fampridine (channel blocker, antagonist; human; PMID 9620703)
Ba2+ (channel blocker, antagonist; pKi 3.2; human; PMID 9620703, 9786970, 9738472, 11179389)
Cs+ (channel blocker, antagonist; pKi 1.6; human; PMID 9620703, 9786970, 9738472)

Target: Kir7.1
Family: Inwardly rectifying potassium channels (KIR)
Genes: human KCNJ13; mouse Kcnj13; rat Kcnj13